Heat map of the metabolite content and relative expression levels of genes in the biosynthetic pathway of vitamin E of olive fruit (cv
Temporal analysis reveals a key role for VTE5 in vitamin E biosynthesis in olive fruit during on-tree development. Egli C. Georgiadou, et al. Front Plant Sci. 2015;6:871. PMC4617049, F5

Heat map of the metabolite content and relative expression levels of genes in the biosynthetic pathway of vitamin E of olive fruit (cv. “Koroneiki”) during 6–38 WAF. α-, β-, δ-tocotrienols are non-detectable.
